lactucaxanthin biosynthesis (MetaCyc pathway; reactions matched in BKMS-react)

1. delta-carotene = epsilon-carotene
   enzyme: lycopene epsilon-cyclase (EC 5.5.1.18) [Arabidopsis thaliana LUT2]
   note: natural substrates
   ids: KEGG R07840; MetaCyc RXN-8028; BRENDA BS427425
2. 3-hydroxy-epsilon,epsilon-carotene + dioxygen + reduced two electron carrier = lactucaxanthin + H2O + oxidized electron carrier
   enzyme:  (EC 1.14.99)
   note: natural substrates, generic
   ids: MetaCyc RXN-8029
3. epsilon-carotene + dioxygen + reduced two electron carrier = 3-hydroxy-epsilon,epsilon-carotene + H2O + oxidized electron carrier
   enzyme:  (EC 1.14.99)
   note: natural substrates, generic
   ids: MetaCyc RXN-8030
Gene names in square brackets are Swiss-Prot proteins with that EC number.